ModelSEED biochemistry: EC 2.7.14

1 reactions.

ATP + Protein-L-Arginines <=> ADP + H+ + Protein-Arginine-Phosphates
  unnamed reaction, rxn43913; EC 2.7.14.1; MetaCyc RXN8J2-140